Molecular mechanism of extrinsic and intrinsic pathway involved in apoptosis
Carotenoids in Cancer Apoptosis—The Road from Bench to Bedside and Back. Lenka Koklesova, et al. Cancers (Basel). 2020 Sep;12(9):2425. PMC7563597, F2

Molecular mechanism of extrinsic and intrinsic pathway involved in apoptosis. Abbreviations: TNF, tumor necrosis factor; TRAIL, TNF-related apoptosis-inducing ligand; FasL, Fas ligand; TNFR, tumor necrosis factor receptor; DR4, death receptor 4; DR5, death receptor 5; CD95, Fas receptor/cluster of differentiation 95; FADD, Fas-associated protein with death domain; TRADD, tumor necrosis factor receptor type 1-associated death domain; DISC, death-inducing signaling complex; BID, BH3 interacting-domain death agonist; tBID, truncated BH3 interacting domain death agonist; Bcl-2, B-cell lymphoma 2; Bcl-xL, B-cell lymphoma extra-large; Mcl-1, myeloid cell leukemia 1; BIM, Bcl-2-interacting mediator of cell death; BAD, Bcl-2 associated agonist of cell death; BMF, Bcl-2-modifying factor; Noxa, gene PMAIP1 (phorbol-12-myristate-13-acetate-induced protein 1); PUMA, p53 upregulated modulator of apoptosis; MOMP, mitochondrial outer membrane permeabilization; BAX, Bcl-2-associated X protein; BAK, Bcl-2 homologous antagonist/killer; Apaf-1, apoptotic protease activating factor 1; SMAC, second mitochondria-derived activator of caspases; OMI, high temperature requirement factor A2 (HtrA2); XIAP, X-linked inhibitor of apoptosis protein; WD40, WD40 repeats; CARD, caspase recruitment domain; Ca2+, calcium ions.

Possible Homo sapiens genes, matched automatically to the figure's text: TNF, BAD, BID, BMF, FADD, TRADD, MEI1, BAX, XIAP
